Enzyme: fumarate reductase (NADH)
EC 1.3.1.6
Class: Oxidoreductases > Acting on the CH-CH group of donors > With NAD+ or NADP+ as acceptor
Systematic name: succinate:NAD+ oxidoreductase
Also called: NADH-fumarate reductase; NADH-dependent fumarate reductase; fumarate reductase (NADH)

## Reaction
* succinate + NAD+ = fumarate + NADH + H+

## Reactions in KEGG
* Succinate + NAD+ <=> Fumarate + NADH + H+ (R00402)

## Substrates
* succinate; NAD+

## Products
* fumarate; NADH; H+

## Pathways
* Carbon fixation pathways in prokaryotes (map00720)
* Metabolic pathways (map01100)
* Biosynthesis of secondary metabolites (map01110)
* Microbial metabolism in diverse environments (map01120)

## Orthologs
* NADH-dependent fumarate reductase subunit A (frdA, K18556)
* NADH-dependent fumarate reductase subunit B (frdB, K18557)
* fumarate reductase (NADH) (frd, K28482)

## History
* EC 1.3.1.6 created 1972

## References
* Hopgood MF and Walker DJ. Succinic acid production by rumen bacteria. III. Enzymic studies on the formation of succinate by Ruminococcus flavefaciens. Aust J Biol Sci 22:1413-1424 (1969)
